MNXR116457: reaction in the MetaNetX namespace

Reaction: an aryl-carrier protein + 2 H(+) + Petrobactin = O-[S-(3,4-dihydroxybenzoyl)pantetheine-4'-phosphoryl]serine residue + N(1)-(3,4-dihydroxybenzoyl)-N(8),N'(8)-citryl-bis(spermidine)
Mass and charge balanced.

The same reaction in each source database:
- MetaCyc RXN-10679: N1-(3,4-dihydroxybenzoyl)-N8,N'8-citryl-bis(spermidine) + a 3,4-dihydroxybenzoyl-[aryl-carrier protein] => petrobactin + an aryl-carrier protein + H+
